Cell type: Cortex, root
Species: Arabidopsis thaliana
Database: GreenCells
Tissue: root

Published markers (19):
- PMI1 (plastid movement impaired1): PMI1; https://doi.org/10.1104/pp.18.01482
- BOR4 (HCO3- transporter family): BOR4; https://doi.org/10.1104/pp.18.01482
- TT7 (Cytochrome P450 superfamily protein): CYP75B1; https://doi.org/10.1104/pp.18.01482
- AT1G62510 (Bifunctional inhibitor/lipid-transfer protein/seed storage 2S albumin superfamily protein): AT1G62510; https://doi.org/10.1016/j.devcel.2022.01.008
- PMT6 (Major facilitator superfamily protein): PLT6; https://doi.org/10.1104/pp.18.01482
- MLP328 (MLP-like protein 328): MLP328; https://doi.org/10.1104/pp.18.01482
- PMEPCRF (pectin methylesterase PCR fragment F): PME61; https://doi.org/10.1104/pp.18.01482
- CYP71B34 (cytochrome P450, family 71, subfamily B, polypeptide 34): CYP71B34; https://doi.org/10.1016/j.molp.2021.01.001
- AT3G21670 (Major facilitator superfamily protein): NPF6.4; https://doi.org/10.1016/j.molp.2021.01.001
- IREG2 (iron regulated 2): IREG2; https://doi.org/10.1104/pp.18.01482
- AT2G40260 (Homeodomain-like superfamily protein): AT2G40260; https://doi.org/10.1016/j.devcel.2022.01.008
- CALS1 (callose synthase 1): CALS1; https://doi.org/10.1104/pp.18.01482
- AT5G18840 (Major facilitator superfamily protein): -; https://doi.org/10.1016/j.molp.2021.01.001
- C/VIF2 (cell wall / vacuolar inhibitor of fructosidase 2): C/VIF2; https://doi.org/10.1016/j.molp.2021.01.001
- TBL41 (TRICHOME BIREFRINGENCE-LIKE 41): TBL41; https://doi.org/10.1104/pp.18.01482
- FLA13 (FASCICLIN-like arabinogalactan protein 13 precursor): FLA13; https://doi.org/10.1104/pp.18.01482
- NANA (Eukaryotic aspartyl protease family protein): AT3G12700; https://doi.org/10.1104/pp.18.01482
- AT1G09750 (Eukaryotic aspartyl protease family protein): AED3; https://doi.org/10.1016/j.molp.2021.01.001
- IAMT1 (IAA carboxylmethyltransferase 1): IAMT1; https://doi.org/10.1104/pp.18.01482
